Pyridoxal phosphate (cpd00016) in ModelSEED biochemistry

formula C8H8NO6P, charge -2, mass 246.0; SMILES Cc1ncc(COP(=O)([O-])[O-])c(C=O)c1O; InChIKey NGVDGCNFYWLIFO-UHFFFAOYSA-L

Synonyms: (4-formyl-5-hydroxy-6-methylpyridin-3-yl)methyl phosphate; 3-hydroxy-5-(hydroxymethyl)-2-methylisonicotinaldehyde 5-phosphate dianion; 3-hydroxy-5-(hydroxymethyl)-2-methylisonicotinaldehyde 5-phosphate(2-); PLP; Pyridoxal 5'-phosphate; Pyridoxal 5-phosphate; pyridoxal 5'-phosphate; pyridoxal 5'-phosphate dianion

KEGG C00018; MetaCyc PYRIDOXAL_PHOSPHATE; ChEBI 597326; BiGG pydx5p

Formed in:
- ATP + Pyridoxal <=> ADP + Pyridoxal phosphate + H+ (rxn00124, EC 2.7.1.35)
- H2O + O2 + Pyridoxamine phosphate => NH3 + Pyridoxal phosphate + H2O2 (rxn00208, EC 1.4.3.5)
- O2 + Pyridoxine phosphate => Pyridoxal phosphate + H2O2 (rxn00209, EC 1.4.3.5)
- Pyruvate + Pyridoxamine phosphate <=> Pyridoxal phosphate + D-Alanine (rxn00848, EC 2.6.1.54)
- 2-Oxoglutarate + Pyridoxamine phosphate <=> Pyridoxal phosphate + D-Glutamate (rxn01154, EC 2.6.1.54)
- Pyridoxamine phosphate + dTDP 1-ester with (6R)-5,6-dihydro-4-hydroxy-6-methyl-5-oxo-2H-pyran <=> Pyridoxal phosphate + dTDP-3-amino-2,3,6-trideoxy-D-threo-hexopyranos-4-ulose (rxn04480)
- Pyridoxamine phosphate + 3,5-Dihydroxyphenylglyoxylate <=> Pyridoxal phosphate + 3,5-Dihydroxy-phenylglycine (rxn04483)
- L-Glutamine + Glyceraldehyde3-phosphate + D-Ribulose5-phosphate => 3 H2O + Phosphate + Pyridoxal phosphate + L-Glutamate + H+ (rxn05144)
- NAD + Pyridoxine phosphate <=> NADH + Pyridoxal phosphate + H+ (rxn09071)
- L-Glutamine + H+ + ribose-5-phosphate + Glyceraldehyde3-phosphate <=> Pyridoxal phosphate + unknown 2 (rxn10005)
- L-Glutamine + ribose-5-phosphate + Glyceraldehyde3-phosphate => 3 H2O + Phosphate + Pyridoxal phosphate + L-Glutamate + H+ (rxn21635, EC 4.3.3.6)
- NH3 + ribose-5-phosphate + Glyceraldehyde3-phosphate => 4 H2O + Phosphate + Pyridoxal phosphate + H+ (rxn23024, EC 4.3.3.6)
- Pyridoxal phosphate [inside] <=> Pyridoxal phosphate [outside] (rxn33648)
- Pyridoxine phosphate + Selenocysteine <=> Pyridoxal phosphate + L-Alanine + H+ + Selenide (rxn35484)
- 4-Amino-5-phosphomethyl-2-methylpyrimidine => Pyridoxal phosphate + L-Histidine (rxn40428)
- Pyridoxamine phosphate + Deaminated-Amine-Donors <=> Pyridoxal phosphate + H+ + Aminated-Amine-Donors (rxn41937)
Consumed in:
- H2O + Pyridoxal phosphate => Phosphate + Pyridoxal (rxn00123, EC 3.1.3.74)
- Pyridoxal phosphate + L-Alanine <=> Pyruvate + Pyridoxamine phosphate (rxn08103)
- 0.07 NAD + 0.07 NADP + 0.08 CoA + 0.07 FAD + 0.08 Pyridoxal phosphate + 0.08 S-Adenosyl-L-methionine + 0.08 Heme + 0.07 FMN + 0.08 TPP + 0.08 Tetrahydrofolate + 0.08 Siroheme + 0.08 Bactoprenyl diphosphate + 0.08 Q <=> 0.61 generic cofactor molecule (mass) (rxn12214)
- 0.07 NAD + 0.07 NADP + 0.08 CoA + 0.07 FAD + 0.08 Pyridoxal phosphate + 0.08 S-Adenosyl-L-methionine + 0.08 Heme + 0.07 FMN + 0.08 TPP + 0.08 Tetrahydrofolate + 0.08 Siroheme + 0.08 Bactoprenyl diphosphate + 0.08 Ubiquinone-8 <=> 0.61 generic cofactor molecule (mass) (rxn12496)
- Pyridoxal phosphate + L-Glutamate <=> 2-Oxoglutarate + Pyridoxamine phosphate (rxn13803)
- Pyridoxal phosphate + L-Glutamate => L-Glutamine + Glyceraldehyde3-phosphate + D-Ribulose5-phosphate (rxn15678)
- Pyridoxal phosphate + L-Glutamate => L-Glutamine + Glycerone-phosphate + D-Ribulose5-phosphate (rxn38690, EC 2.4.2.-)
- Pyridoxal phosphate + Protein-Histidines <=> 4-Amino-5-phosphomethyl-2-methylpyrimidine + THI5 (rxn44064)
- Pyridoxal phosphate + Protein-L-lysine <=> H2O + H+ + N(6)-(pyridoxal phosphate)-L-lysine residue (rxn58926)
- Pyridoxal phosphate + BCCP-monomers <=> H2O + H+ + N(6)-(pyridoxal phosphate)-L-lysine residue (rxn59083)
- Pyridoxal phosphate + Donor-H2 <=> Pyridoxine phosphate + Acceptor (rxn59591)